A drug

Properties
* Formula: C11H12N2S
* Exact mass: 204.0721
* Mol weight: 204.2914

Efficacy
* Antidepressant

Name of this drug: Dexamisole (USAN/INN)
KEGG drug D03708

Cross-references
* CAS: 14769-74-5
* PubChem: 17397799
* ChEBI: 77282
* LigandBox: D03708
* NIKKAJI: J8.519G
